Trimetrexate
Mus musculus, Comparative Toxicogenomics Database, MeSH D016597

Interactions in context:
- SLC19A1 protein results in decreased susceptibility to Trimetrexate (PMID 12396629)
